Mtb iron assimilation by chelation

Organism: Homo sapiens
Source: Reactome R-HSA-1222449; GO: siderophore-iron import into cell (GO:0033214)

Uptake of iron in Mtb, especially when the bacterium is in the host, strongly depends on siderophores. Humans, through secretion of lactoferrin, maintain an iron concentration of 10^(-18) M within macrophages, and the bacterium has evolved the siderophores mycobactin T and exomycobactin T (formerly exochelin) to cope with this shortage. While nonpolar mycobactin T stays in the cell wall and only moves around in liquid droplets, polar exochelin is abundantly secreted. As it can bind iron with higher affinity than lactoferrin, it frequently scavenges iron ions from this molecule (Miethke & Marahiel 2007).
Evidence (PubMed): 17804665

Part of: Latent infection - Other responses of Mtb to phagocytosis

Steps, following the curated links (steps without a link are placed after those that make their inputs):

(1) Carboxymycobactin gets secreted
Equation: Carboxymycobactin [cytosol] => Carboxymycobactin [phagocytic vesicle lumen]
Carboxymycobactin is the more polar siderophore of Mtb and it is localized, after its secretion, in the phagosomal lumen. The transporters for export and secretion of this molecule are still unknown (Madigan et al. 2012).
Evidence (PubMed): 22232695
Leads to: step 2

(2) Carboxymycobactin binds LTF:2xFe3+:2xCO3(2-)
Equation: 2 Carboxymycobactin + LTF:2xFe3+:2xCO3(2-) => 2xCarboxymycobactin:LTF:2xFe3+:2xCO3(2-)
Compartment: phagocytic vesicle lumen
Since bacterial siderophores bind iron with much greater affinity, they can scavenge iron ions from loaded lactoferrin (Madigan et al. 2012).
Where:
  LTF:2xFe3+:2xCO3(2-) = complex of 2 CO3(2-), 2 Fe3+, LTF
  CO3(2-) = carbonate
  2xCarboxymycobactin:LTF:2xFe3+:2xCO3(2-) = complex of 2 Carboxymycobactin, LTF:2xFe3+:2xCO3(2-)
Evidence (PubMed): 22232695
Leads to: step 6, step 3

(3) Carbocymycobactin binds Fe3+ from LTF:2xFe3+:2xCO3(2-)
Equation: 2xCarboxymycobactin:LTF:2xFe3+:2xCO3(2-) => 2xCarboxymycobactin:2xFe3+:LTF:2xCO3(2-)
Compartment: phagocytic vesicle lumen
Since bacterial siderophores bind iron with much greater affinity, they can scavenge iron ions from loaded lactoferrin (Madigan et al. 2012).
Where:
  2xCarboxymycobactin:2xFe3+:LTF:2xCO3(2-) = complex of 2 Carboxymycobactin:Fe3+, LTF:2xCO3(2-)
  Carboxymycobactin:Fe3+ = complex of Carboxymycobactin, Fe3+
  LTF:2xCO3(2-) = complex of 2 CO3(2-), LTF
Evidence (PubMed): 22232695
Leads to: step 4

(4) LTF:2xCO3(2-) dissociates from Carbocymycobactin:Fe3+
Equation: 2xCarboxymycobactin:2xFe3+:LTF:2xCO3(2-) => 2 Carboxymycobactin:Fe3+ + LTF:2xCO3(2-)
Compartment: phagocytic vesicle lumen
Since bacterial siderophores bind iron with much greater affinity, they can scavenge iron ions from loaded lactoferrin (Madigan et al. 2012).
Evidence (PubMed): 22232695

(5) Mycobactin is exported
Equation: Mycobactin [cytosol] => Mycobactin [peptidoglycan-based cell wall]
Mycobactin is the lipophilic siderophore of Mtb. After export into the periplasmic space, it localizes to the bacterium's cell wall. The responsible transporter activity is still unknown (Madigan et al. 2012).
Where:
  Mycobactin = desferrimycobactin T
Evidence (PubMed): 22232695
Leads to: step 6

(6) Carboxymycobactin and mycobactin exchange their iron load
Equation: Carboxymycobactin:Fe3+ [phagocytic vesicle lumen] + Mycobactin [peptidoglycan-based cell wall] => Carboxymycobactin [phagocytic vesicle lumen] + Mycobactin:Fe3+ [peptidoglycan-based cell wall]
Carboxymycobactin and mycobactin exchange their iron loads. This interplay between polar and nonpolar siderophore is unique to Mtb. However, mycobactin can gather iron from nonpolar regions of the host cell by itself too (Madigan et al. 2012).
Where:
  Mycobactin:Fe3+ = complex of Mycobactin, Fe3+
Evidence (PubMed): 22232695
Leads to: step 7

(7) Loaded mycobactin gets imported
Equation: Mycobactin:Fe3+ [peptidoglycan-based cell wall] => Mycobactin:Fe3+ [cytosol]
Enzyme or catalyst: IrtAB:Rv2895c [plasma membrane], siderophore-iron transmembrane transporter activity
The ABC-type transporter IrtA, probably complexed with IrtB and ViuB (Rv2895c), specifically transports iron-loaded mycobactin into the cytosol (Ryndak et al. 2009).
Where:
  IrtAB:Rv2895c = complex of IrtB, Rv2895c, IrtA
Evidence (PubMed): 19948799
Leads to: step 8

(8) Iron is reduced and separates from mycobactin
Equation: 2 NADPH + 2 Mycobactin:Fe3+ => 2 Fe2+ + 2 H+ + 2 Mycobactin + 2 NADP+
Compartment: cytosol
Enzyme or catalyst: IrtAB:Rv2895c [plasma membrane], FMN reductase (NADPH) activity (EC 1.5.1.38)
The IrtA transporter has a flavin reductase domain very much like Fre from E.coli that can probably act as ferrisiderophore reductase to relieve incoming loaded mycobactin from its Fe3+ by reducing it to Fe2+. Furthermore Rv2895c, which co-precipitates with IrtB and therefore is probably part of the transporter complex, has such a domain as well (Farhana et al. 2008).
Evidence (PubMed): 18461140

(9) BfrA stores iron
Equation: O2 + 4 Fe2+ + 4 H+ => 2 H2O + 4 Fe3+
Compartment: cytosol
Enzyme or catalyst: BfrA complex, ferroxidase activity (EC 1.16.3.1)
Mtb bacterioferritin BfrA oxidises Fe2+ to Fe3+, migrates them to its centre, and collects thousands of them as FeO(OH) in the central mineral core from which they can be later remobilised (Reddy et al. 2012).
Where:
  BfrA complex = complex of 24 BfrA dimer
  BfrA dimer = complex of ferroheme, 2 BfrA
  ferroheme = ferroheme b(2-)
Evidence (PubMed): 22101841

(10) BfrB stores iron
Equation: O2 + 4 Fe2+ + 4 H+ => 2 H2O + 4 Fe3+
Compartment: cytosol
Enzyme or catalyst: BfrB complex, ferroxidase activity (EC 1.16.3.1)
Mtb bacterioferritin BfrB oxidises Fe2+ to Fe3+, migrates them to its centre, and collects thousands of them as FeO(OH) in the central mineral core from which they can be later remobilised (Harrison & Arrosio 1996, Khare et al. 2011).
Where:
  BfrB complex = complex of 24 BfrB dimer
  BfrB dimer = complex of 2 BfrB
Evidence (PubMed): 21494619, 8695634

Members (1): LTF
Mycobacterium tuberculosis H37Rv genes: Rv2895c, bfr, bfrB, irtA, irtB